Organism: Huperzia serrata (Toothed club-moss) (Lycopodium serratum)

Member: 3-oxoglutarate synthase, gene OGAS, UniProt P0DXK5, EC 2.3.1.333
  2 malonyl-CoA + H2O => 3-oxoglutarate + CO2 + 2 CoA [RHEA:85355] PMID:33104367
  Evidence for the pathway: experimental (PMID:33104367)

Pathway: tropane alkaloid biosynthesis (alkaloid biosynthesis) in Huperzia serrata (Toothed club-moss) (Lycopodium serratum).
